Transcription factor: MAFG (MAF bZIP transcription factor G)
Organism: Homo sapiens
Source: CollecTRI
Content: signed transcription factor to target gene interactions collected from curated and text-mined resources

Activated targets (1):
- HMOX1 (heme oxygenase 1): ExTRI, NTNU curated; PMID 12453873

Repressed targets (1):
- NFE2L1 (NFE2 like bZIP transcription factor 1): GEREDB; PMID 9421508

Targets with no sign in the literature, counted as activated by default (7):
- CRYZ (crystallin zeta): ExTRI; PMID 12149651
- LITAF (lipopolysaccharide induced TNF factor): ExTRI; PMID 16738329
- MAF (MAF bZIP transcription factor): ExTRI; PMID 15574414
- MAFG (MAF bZIP transcription factor G): ExTRI; PMID 15574414, 20689807
- MLH1 (mutL homolog 1): TRRUST; PMID 25219500
- NOS2 (nitric oxide synthase 2): ExTRI; PMID 17928287
- NQO1 (NAD(P)H quinone dehydrogenase 1): DoRothEA-A, ExTRI, GEREDB, GOA, HTRI, TRRUST; PMID 11013233, 12149651, 15574414
